Pathway: glycerophospholipid metabolism
Organism: Acidithiobacillus ferrooxidans (strain ATCC 53993 / BNL-5-31) (Leptospirillum ferrooxidans (ATCC 53993))

Class: Membrane lipid metabolism

Member: Glycerol-3-phosphate dehydrogenase [NAD(P)+], gene gpsA (Lferr_1785), UniProt B5EKH1, EC 1.1.1.94
  dihydroxyacetone phosphate + NADH + H(+) => sn-glycerol 3-phosphate + NAD(+) [RHEA:11092]
  dihydroxyacetone phosphate + NADPH + H(+) => sn-glycerol 3-phosphate + NADP(+) [RHEA:11096]
  Location: Cytoplasm
  Function: Catalyzes the reduction of the glycolytic intermediate dihydroxyacetone phosphate (DHAP) to sn-glycerol 3-phosphate (G3P), the key precursor for phospholipid synthesis.
  Evidence for the pathway: by sequence model
